Regulated entity: CDC20
Type: protein
Organism: Homo sapiens
Identifier: Q12834
Protein name: Cell division cycle protein 20 homolog

Curated causal relations that act on it:
TRiC (complex: TCP1, CCT6A, CCT5, CCT3, CCT8, CCT4, CCT2, CCT7) stabilizes CDC20 by binding.
  Evidence (PMID 36185250; Homo sapiens): Mammalian cells contain an evolutionarily conserved type II chaperonin called chaperonin containing tailless complex polypeptide 1 (CCT) or tailless complex polypeptide 1 ring complex (TRiC). The CCT complex is composed of eight subunits [CCT1-8 (yeast) or CCTα-θ (mammals)] and folds substrates needed for cell invasion and proliferation, such as actin, tubulin, and cell division cycle protein 20 homolog (cdc20), as well as oncoproteins like signal transducer and activator of transcription 3 (STAT3), Kirsten rat sarcoma viral oncogene homolog (KRAS), and Myelocytomatosis (MYC).

BUB1B (Mitotic checkpoint serine/threonine-protein kinase BUB1 beta) up-regulates the activity of CDC20 by phosphorylation.
  Evidence (PMID 11030144; Homo sapiens): Furthermore, BUBR1 phosphorylates p55CDC in vitro, and the phosphorylation of p55CDC by BUBR1 appears to be correlated with spindle checkpoint activation.

NEK2 (Serine/threonine-protein kinase Nek2) up-regulates the activity of CDC20 by phosphorylation.
  Evidence (PMID 20034488; Homo sapiens): In summary, we have demonstrated that Nek2 can associate with and phosphorylate Mad2 and Cdc20. The results presented here support a model in which Nek2 modulates the functions of Mad2 and Cdc20 in the mitotic checkpoint and elevation of Nek2 levels may contribute to chromosome instability by interfering with the control of the checkpoint.

CDK5RAP2 (CDK5 regulatory subunit-associated protein 2) down-regulates the activity of CDC20 by binding.
  Evidence (PMID 19282672; Homo sapiens, HeLa cell): We show here that inhibition of CDK5RAP2 expression causes chromosome mis-segregation, fails to maintain the spindle checkpoint, and is associated with reduced expression of the spindle checkpoint proteins BUBR1 and MAD2 and an increase in chromatin-associated CDC20. We found that the APC activator CDC20, but not others we exam-ined, was present in the CDK5RAP2 immunocomplex in HeLa cell extracts (Fig. 3A). CDK5RAP2 was detected in the CDC20 immunocomplex as well (Fig. 3B).

MAD2L2 (Mitotic spindle assembly checkpoint protein MAD2B) down-regulates the activity of CDC20 by binding.
  Evidence (PMID 11459826; in vitro): The APC is activated in mitosis and G1 by CDC20 and CDH1, and inhibited by the checkpoint protein MAD2, a specific inhibitor of CDC20. We show here that a MAD2 homolog MAD2B also inhibits APC. MAD2B directly inhibits activation of APC by CDC20 and CDH1

AURKB (Aurora kinase B) down-regulates the activity of CDC20 by phosphorylation.
  Evidence (PMID 28434146; Homo sapiens): When SAC is active, Aurora kinase B (AurkB) phosphorylates and inactivates CDC20, to prevent the activation of anaphase promoting complex and cyclosome (APC/C). When SAC is active, Aurora kinase B (AurkB) phosphorylates and inactivates CDC20, to prevent the activation of anaphase-promoting complex/cyclosome (APC/C) (Hagting et al., xref ; Nasmyth, xref ; Ruchaud et al., xref ).

BUB1 (Mitotic checkpoint serine/threonine-protein kinase BUB1) down-regulates the activity of CDC20 by phosphorylation at Ser72 (SKVQTTPsKPGGDRY), Ser161 (QKATPGSsRKTCRYI), Ser153 (NRLKVLYsQKATPGS), Ser41 (EAAGPAPsPMRAANR), Thr157 (VLYSQKAtPGSSRKT), Ser92 (AAQMEVAsFLLSKEN).
  Evidence (PMID 15525512; Homo sapiens, HeLa cell): Bub1 directly phosphorylates Cdc20 in vitro and inhibits the ubiquitin ligase activity of APC/C(Cdc20) catalytically. A Cdc20 mutant with all six Bub1 phosphorylation sites removed is refractory to Bub1-mediated phosphorylation and inhibition in vitro.

CDK1 (Cyclin-dependent kinase 1) down-regulates the activity of CDC20 by phosphorylation.
  Evidence (PMID 29971233; Homo sapiens): Cdk1 phosphorylates Cdc20 to negatively regulate its ability to bind and activate the APC/C.

CDK2 (Cyclin-dependent kinase 2) down-regulates the activity of CDC20 by phosphorylation.
  Evidence (PMID 26960431; Homo sapiens): Here we show that cyclin A2-Cdk2 binds and phosphorylates Cdc20 in interphase and this inhibits APC/C-Cdc20 activity. Interphase APC/C-Cdc20 inhibition by cyclin A2-Cdk2 ensures efficient mitotic entry.

PLK1 (Serine/threonine-protein kinase PLK1) destabilizes CDC20 by phosphorylation at Ser170 (KTCRYIPsLPDRILD).
  Evidence (PMID 23643811; in vitro): Plk1 directly bound to Cdc20 and phosphorylates it on serine-170 located in CRY-box. Whereas wild-type Cdc20 was degraded according to progress cell cycle beyond mitosis, the phosphorylation-defective mutant, which serine-170 was changed into alanine, was not destroyed in early G1 phase.

TBK1 (Serine/threonine-protein kinase TBK1) down-regulates the activity of CDC20 by phosphorylation.
  Evidence (PMID 33310066; Homo sapiens): It was found that TBK1 phosphorylates both Cdc20 as well as Cdh1 (Figure 2F).